# C1y-C1y:N1a+*-*+O1a:C1y+O2x-C1y+O2x
KEGG reaction class RC00431 (atom-type changes at the reaction centre, the different atoms and the matched atoms)

[Substrate-product pairs]
* D-Ribose 5-phosphate / 5-Phosphoribosylamine

[Reactions]
* ATP + D-Ribose 5-phosphate + Ammonia <=> ADP + Orthophosphate + 5-Phosphoribosylamine (R01053)

[Pathways]
* Purine metabolism (rn00230)
* Metabolic pathways (rn01100)
